GLIPR2
Type: protein
Organism: Homo sapiens
Identifier: Q9H4G4
Protein name: Golgi-associated plant pathogenesis-related protein 1

Curated causal relations that act on it:
IRAK1 (Interleukin-1 receptor-associated kinase 1) up-regulates the activity of GLIPR2 by phosphorylation at Ser58 (ILKHSPEsSRGQCGE).
  Evidence (PMID 25544559; Homo sapiens, THP-1 cell): We found that TIRAP-MyD88 dependent kinase IRAK1 phosphorylated GAPR-1 at Serine 58 site. The phosphorylation of GAPR-1 promoted its interaction with TRAM-TRIF dependent inhibitor TMED7, and impaired TMED7-mediated disruption of the TRAM-TRIF complex to trigger IFN-β and the IL10 secretion.